Reaction: dehydroabietate (MNXM1108389) + NADP(+) (MNXM5) + 2 H2O (WATER) = dehydroabietadienal (MNXM734769) + O2 (MNXM735438) + NADPH (MNXM738702)
Not balanced or not checked.
Compounds:
- dehydroabietate (MNXM1108389; chebi:58621), C20H27O2, charge -1, SMILES CC(C)C1=CC=C2C(=C1)CC[C@H]1[C@](C)(C(=O)[O-])CCC[C@]21C
- NADP(+) (MNXM5; chebi:58349), C21H25N7O17P3, charge -3, SMILES NC(=O)C1=CC=C[N+]([C@@H]2O[C@H](COP(=O)([O-])OP(=O)([O-])OC[C@H]3O[C@@H](N4C=NC5=C4N=CN=C5N)[C@H](OP(=O)([O-])[O-])[C@@H]3O)[C@@H](O)[C@H]2O)=C1
- H2O (WATER; mnx:WATER), H2O, charge 0, SMILES [H]O[H]
- dehydroabietadienal (MNXM734769; chebi:52487), C20H28O, charge 0, SMILES CC(C)C1=CC=C2C(=C1)CC[C@H]1[C@](C)(C=O)CCC[C@]21C
- O2 (MNXM735438; chebi:15379), O2, charge 0, SMILES O=O
- NADPH (MNXM738702; chebi:57783), C21H26N7O17P3, charge -4, SMILES NC(=O)C1=CN([C@@H]2O[C@H](COP(=O)([O-])OP(=O)([O-])OC[C@H]3O[C@@H](N4C=NC5=C4N=CN=C5N)[C@H](OP(=O)([O-])[O-])[C@@H]3O)[C@@H](O)[C@H]2O)C=CC1

The same reaction in each source database:
- SABIO-RK: H+ + NADPH + O2 + Dehydroabietadienal = 2 H2O + NADP+ + Dehydroabietic acid

Names: abieta-7,13-dien-18-ol hydroxylase
EC numbers: 1.14.14.145 (abieta-7,13-dien-18-ol hydroxylase)
Source identifiers: SABIO-RK 12877
MetaNetX MNXR151333
